Regulon: MSMEG_3606 regulon
Species: Mycobacterium smegmatis str. MC2 155
Database: RegPrecise 3
Biological process: D-threitol utilization
Regulator family: DeoR
Regulator locus tag: MSMEG_3606
Regulog: MSMEG_3606 - Mycobacteriaceae
Regulator type: Transcription factor
Size: 9 genes in 2 operons
Method: comparative genomics reconstruction; positions are relative to the first gene's start codon

Regulated operons:
Operon MSMEG_3606-MSMEG_3912
  Sites: TATGCTCATGTGTCAACG at -77 (score 4.2); TCTGCACATATGTGCAGA at -57 (score 6.2)
  MSMEG_3606: Transcriptional regulator for D-threitol utilization, DeoR family
  MSMEG_3912 (MSMEG_3607): D-threitol dehydrogenase
Operon MSMEG_3605-MSMEG_3604-MSMEG_3603-MSMEG_3602-MSMEG_3601-MSMEG_3599-MSMEG_3598
  Sites: TCTGCACATATGTGCAGA at -159 (score 6.2); CGTTGACACATGAGCATA at -139 (score 4.2)
  MSMEG_3605: weak D-sorbitol / D-xylitol dehydrogenase
  MSMEG_3604: weak D-sorbitol dehydrogenase
  MSMEG_3603: oxidoreductase, zinc-binding dehydrogenase family protein
  MSMEG_3602: D-threitol ABC transporter, ATP-binding protein
  MSMEG_3601: D-threitol ABC transporter, permease protein
  MSMEG_3599: D-threitol ABC transporter, substrate-binding component (D-threitol, xylitol)
  MSMEG_3598: Sugar polyol ABC transporter, substrate-binding component (Xylitol, sorbitol)
